quinocetone
Sus scrofa, Comparative Toxicogenomics Database, MeSH C502851

Quinocetone results in increased expression of mRNA:
- ACE, AGTR2, ANG (PMID 26296292)

Quinocetone affects the expression of mRNA:
- CYP11A1, HSD3B1 (PMID 26296292)

Quinocetone results in decreased expression of mRNA:
- CYP21A2 (PMID 26296292)

Effects on cell and tissue processes:
- quinocetone results in increased apoptotic process, in Adrenal Cortex, Cells (PMID 26802905)
- quinocetone results in increased lipid oxidation, in Adrenal Cortex, Cells, Cultured (PMID 26296292)
- [quinocetone results in increased lipid oxidation] which results in increased abundance of Malondialdehyde, in Adrenal Cortex, Cells, Cultured (PMID 26296292)
- quinocetone results in increased positive regulation of apoptotic process, in Adrenal Cortex, Cells, Cultured (PMID 26296292)
- quinocetone results in increased positive regulation of glutathione peroxidase activity, in Adrenal Cortex, Cells, Cultured (PMID 26296292)
- quinocetone results in decreased positive regulation of mitochondrial membrane potential, in Adrenal Cortex, Cells, Cultured (PMID 26296292)
- quinocetone results in increased positive regulation of necrotic cell death, in Adrenal Cortex, Cells, Cultured (PMID 26296292)
- quinocetone results in increased positive regulation of superoxide dismutase activity, in Adrenal Cortex, Cells, Cultured (PMID 26296292)
